One subsystem of iLJ478, a genome-scale metabolic model of Thermotoga maritima MSB8: 31 reactions and 14 genes.

- ATP + CMP <=> ADP + CDP in the cytosol. Cytidylate kinase (CMP) (EC 2.7.4.25, 2.7.4.14), encoded by cmk [TM1443].
- ATP + UDP <=> ADP + UTP in the cytosol. Nucleoside-diphosphate kinase (ATP:UDP) (EC 2.7.4.6), no gene assigned.
- ATP + L-Glutamine + H2O + UTP => ADP + CTP + L-Glutamate + 2 H+ + Phosphate in the cytosol. CTP synthase (glutamine) (EC 6.3.4.2), encoded by pyrG [TM0803].
- CTP + H2O => CMP + H+ + Diphosphate in the cytosol. Nucleoside triphosphate pyrophosphorylase (ctp) (EC 3.6.1.8, 3.6.1.9, 3.6.1.65), encoded by TM0913.
- CTP + Reduced thioredoxin => DCTP + H2O + Oxidized thioredoxin in the cytosol. Ribonucleoside triphosphate reductase  CTP (EC 1.17.4.2), encoded by TM0385.
- ATP + DCDP <=> ADP + DCTP in the cytosol. Nucleoside-diphosphate kinase (ATP:dCDP) (EC 2.7.4.6), no gene assigned.
- DCTP + H2O => DCMP + H+ + Diphosphate in the cytosol. Nucleoside triphosphate pyrophosphorylase (dctp) (EC 3.6.1.9, 3.6.1.12, 3.6.1.65), encoded by TM0913.
- ATP + DCMP <=> ADP + DCDP in the cytosol. Cytidylate kinase (dCMP) (EC 2.7.4.13, 2.7.4.14, 2.7.4.25), encoded by cmk [TM1443].
- DCMP + H2O + H+ <=> DUMP + Ammonium in the cytosol. DCMP deaminase (EC 3.5.4.12), encoded by TM0404.
- DUMP + H2O => Deoxyuridine + Phosphate in the cytosol. 5'-nucleotidase (dUMP) (EC 3.1.3.5, 3.1.3.89), encoded by TM1662.
- ATP + Deoxyuridine => ADP + DUMP + H+ in the cytosol. Deoxyuridine kinase (ATP:Deoxyuridine) (EC 2.7.1.145, 2.7.1.21), encoded by TM0401.
- ATP + DUMP <=> ADP + DUDP in the cytosol. Uridylate kinase (dUMP) (EC 2.7.4.13, 2.7.4.4, 2.7.4.9), encoded by cmk [TM1443].
- DUMP + H+ + 5,10-Methylenetetrahydrofolate + NADPH => DTMP + NADP+ + 5,6,7,8-Tetrahydrofolate in the cytosol. Thymidylate synthase (FAD dependent) (EC 2.1.1.148), encoded by thyX [TM0449].
- ATP + DTMP <=> ADP + DTDP in the cytosol. DTMP kinase (EC 2.7.4.13, 2.7.4.12, 2.7.4.9), encoded by TM1099.
- ATP + DTDP <=> ADP + DTTP in the cytosol. Nucleoside-diphosphate kinase (ATP:dTDP) (EC 2.7.4.6), no gene assigned.
- DTTP + H2O => DTMP + H+ + Diphosphate in the cytosol. Nucleoside triphosphate pyrophosphorylase (dttp) (EC 3.6.1.19, 3.6.1.9), encoded by TM0913.
- DTMP + H2O => Phosphate + Thymidine in the cytosol. 5'-nucleotidase (dTMP) (EC 3.1.3.35, 3.1.3.89, 3.1.3.5), encoded by TM1662.
- ATP + Thymidine => ADP + DTMP + H+ in the cytosol. Thymidine kinase (ATP:thymidine) (EC 2.7.1.145, 2.7.1.21), encoded by TM0401.
- Phosphate + Thymidine <=> 2-Deoxy-D-ribose 1-phosphate + Thymine in the cytosol. Thymidine phosphorylase (EC 2.4.2.4, 2.4.2.2), encoded by TM1653.
- DCMP + H2O => Deoxycytidine + Phosphate in the cytosol. 5'-nucleotidase (dCMP) (EC 3.1.3.5, 3.1.3.89), encoded by TM1662.
- Reduced thioredoxin + UTP => DUTP + H2O + Oxidized thioredoxin in the cytosol. Ribonucleoside triphosphate reductase  UTP (EC 1.17.4.2), encoded by TM0385.
- DUTP + H2O => DUMP + H+ + Diphosphate in the cytosol. DUTP diphosphatase (EC 3.6.1.-, 3.6.1.23, 3.6.1.9), encoded by TM0913.
- H2O + UTP => H+ + Diphosphate + UMP in the cytosol. Nucleoside triphosphate pyrophosphorylase (utp) (EC 3.6.1.8, 3.6.1.9), encoded by TM0913.
- H2O + UMP => Phosphate + Uridine in the cytosol. 5'-nucleotidase (UMP) (EC 3.1.3.5), encoded by TM1662 or ushA [TM1878].
- ATP + Uridine => ADP + H+ + UMP in the cytosol. Uridine kinase  ATPUridine (EC 2.7.1.48, 2.7.1.213), encoded by TM0751.
- GTP + Uridine => GDP + H+ + UMP in the cytosol. Uridine kinase (GTP:Uridine) (EC 2.7.1.48), encoded by TM0751.
- Cytosine + Alpha-D-Ribose 1-phosphate => Cytidine + Phosphate in the cytosol. Pyrimidine-nucleoside phosphorylase (cytosine) (EC 2.4.2.2), encoded by TM1653.
- Cytidine + H2O + H+ => Ammonium + Uridine in the cytosol. Cytidine deaminase (EC 3.5.4.5), encoded by TM0846.
- Cytidine + GTP => CMP + GDP + H+ in the cytosol. Cytidine kinase (GTP) (EC 2.7.1.48, 2.7.1.213), encoded by TM0751.
- CMP + H2O => Cytidine + Phosphate in the cytosol. 5'-nucleotidase (CMP) (EC 3.1.3.5, 3.1.3.91), encoded by TM1662 or ushA [TM1878].
- 5-Phospho-alpha-D-ribose 1-diphosphate + Uracil => Diphosphate + UMP in the cytosol. Uracil phosphoribosyltransferase (EC 2.4.2.9), encoded by upp [TM0721].

Subsystem: Pyrimidine Metabolism